FN1
Type: protein
Organism: Homo sapiens
Identifier: P02751
Protein name: Fibronectin

Curated causal relations that act on it:
- DLK1 (Protein delta homolog 1) up-regulates FN1 by binding.
  Evidence (PMID 20457810; Homo sapiens): We show a direct interaction of pref-1 and fibronectin via the pref-1 juxtamembrane domain and fibronectin c-terminal domain
- SNAIL/RELA/PARP1 (complex: SNAI1, PARP1, RELA) increases the expression of FN1 by transcriptional regulation (indirect).
  Evidence (PMID 22223884; Homo sapiens, fibroblast, mesenchymal cell): Taken together, our results indicate that Snail1, p65NF-κB and PARP1 interact to activate the expression of fibronectin and other ECM genes involved in cell movement. This mechanism is functional not only in epithelial cells undergoing EMT but also in fibroblasts.
- TCF7 (Transcription factor 7) increases the expression of FN1 by transcriptional regulation.
  Evidence (PMID 40025258; Homo sapiens): Specifically, TCF7 knockdown resulted in decreased levels of N-cadherin, Vimentin, Snail, and Fibronectin 1 (FN1), whereas TCF7 overexpression led to an increase in these proteins (Fig. 3C).
- TWIST1 (Twist-related protein 1) increases the expression of FN1 by transcriptional regulation.
  Evidence (PMID 20646316; Homo sapiens, GBM-8401 cell): Individual genes upregulated by TWIST1 known to promote EMT and/or GBM invasion included SNAI2, MMP2, HGF, FAP and FN1.
  Evidence (PMID 30591455; Homo sapiens): Basic helix-loop-helix transcription factor Twist1 has been described as a master regulator of EMT, repressing the expression of epithelial phenotype markers responsible for cell–cell interaction such as E-cadherin, and at the same time inducing the expression of mesenchymal genes such as Vimentin and Fibronectin, which are involved in cancer cell mobility and invasion
- FGG (Fibrinogen gamma chain) down-regulates the activity of FN1 by binding.
  Evidence (PMID 2243140; Homo sapiens; Regulation): Fibrinogen y-chain carboxyterminal (GQQHHLGGAKQAGDV) peptides inhibit fibrinogen, fibronectin (Fn), vitronectin, and von Willebrand factor (vWF) binding to the platelet glycoprotein Ilb-Illa complex (GP lIbII1a).
- SERPINA5 (Plasma serine protease inhibitor) down-regulates the activity of FN1 by binding.
  Evidence (PMID 24388360; Homo sapiens, liver cancer cell): SERPINA5 inhibits HCC cell migration by directly interacting with fibronectin. SERPINA5 disrupts the fibronectin–integrin β1 signaling pathway.
- TNC (Tenascin) down-regulates the activity of FN1 by binding.
  Evidence (PMID 11731446; Homo sapiens): We identified the antiadhesive mechanism as a specific interference of tenascin-C with cell binding to the HepII/syndecan-4 site in fibronectin through direct binding of tenascin-C to the 13th fibronectin type III repeat (FNIII13). Cell adhesion and proliferation levels were restored by the addition of FNIII13. Overexpression of syndecan-4, but not syndecan-1 or -2, reverted the cell adhesion defect of tenascin-C. We characterized FNIII13 as the binding site for syndecan-4. Thus we describe a novel mechanism by which tenascin-C impairs the adhesive function of fibronectin through binding to FNIII13, thereby inhibiting the coreceptor function of syndecan-4 in fibronectin-induced integrin signaling.
- Vincristine sulfate (chemical) down-regulates the activity of FN1 by chemical inhibition.
  Evidence (PMID 30599272; Homo sapiens): Vincristine is commonly administered as an effective anti-brain tumor drug. Vincristine treatment also impaired the microtubule-associated protein tubulin, and fibronectin, and downregulated MMP10 activity.